Reaction: D-mannose (MNXM1364107) [side 1] + an [HPr protein]-Npi-phospho-L-histidine (MNXM162243) [side 2] = alpha-D-mannose 6-phosphate (MNXM1364108) [side 2] + an [HPr]-L-histidine (MNXM162244) [side 2]
Mass and charge balanced. Transport between compartments.
Compounds:
- D-mannose (MNXM1364107; chebi:4208), C6H12O6, charge 0, SMILES OC[C@H]1OC(O)[C@@H](O)[C@@H](O)[C@@H]1O
- an [HPr protein]-Npi-phospho-L-histidine (MNXM162243; metacycM:Hpr-pi-phospho-L-histidines), C6H6N3O4P*2, charge -2, SMILES [*]N[C@@H](CC1=CN=CN1P(=O)([O-])[O-])C([*])=O
- alpha-D-mannose 6-phosphate (MNXM1364108; chebi:60332), C6H11O9P, charge -2, SMILES O=P([O-])([O-])OC[C@H]1O[C@H](O)[C@@H](O)[C@@H](O)[C@@H]1O
- an [HPr]-L-histidine (MNXM162244; metacycM:Hpr-Histidine), C6H7N3O*2, charge 0, SMILES [*]N[C@@H](CC1=CNC=N1)C([*])=O

The same reaction in each source database:
- MetaCyc: an [HPr protein]-Npi-phospho-L-histidine [inside] + D-mannopyranose [outside] => D-mannopyranose 6-phosphate [inside] + an [HPr]-L-histidine [inside]

Names: protein-N(pi)-phosphohistidine--D-mannose phosphotransferase
EC numbers: 2.7.1.191 (protein-N(pi)-phosphohistidine--D-mannose phosphotransferase)
Source identifiers: MetaCyc TRANS-RXN-165
MetaNetX MNXR123929
